MNXR131321: carboxylesterase

Reaction: 5'-L-Isoleucyl-gemcitabine + H2O = gemcitabine + L-isoleucine
Not balanced or not checked.
EC numbers: 3.1.1.1 (carboxylesterase)

The same reaction in each source database:
- SABIO-RK 12431: H2O + 5'-L-Isoleucyl-gemcitabine = L-Isoleucine + Gemcitabine
